MNXR103826: RE3175

Reaction: 3(S)-hydroxy-tetracosa-12,15,18,21-all-cis-tetraenoyl-CoA + NADP(+) = 3-oxo-(12Z,15Z,18Z,21Z)-tetracosatetraenoyl-CoA + H(+) + NADPH
Mass and charge balanced.
Compounds:
- 3(S)-hydroxy-tetracosa-12,15,18,21-all-cis-tetraenoyl-CoA (MNXM1101989; biggM:CE4849), C45H70N7O18P3S, charge -4, SMILES CC/C=C\C/C=C\C/C=C\C/C=C\CCCCCCCC[C@H](O)CC(=O)SCCNC(=O)CCNC(=O)[C@H](O)C(C)(C)COP(=O)([O-])OP(=O)([O-])OC[C@@H]1O[C@H](N2C=NC3=C(N)N=CN=C32)[C@H](O)[C@@H]1OP(=O)([O-])[O-]
- NADP(+) (MNXM5; chebi:58349), C21H25N7O17P3, charge -3, SMILES NC(=O)C1=CC=C[N+]([C@@H]2O[C@H](COP(=O)([O-])OP(=O)([O-])OC[C@H]3O[C@@H](N4C=NC5=C4N=CN=C5N)[C@H](OP(=O)([O-])[O-])[C@@H]3O)[C@@H](O)[C@H]2O)=C1
- 3-oxo-(12Z,15Z,18Z,21Z)-tetracosatetraenoyl-CoA (MNXM1102114; chebi:74427), C45H68N7O18P3S, charge -4, SMILES CC/C=C\C/C=C\C/C=C\C/C=C\CCCCCCCCC(=O)CC(=O)SCCNC(=O)CCNC(=O)[C@H](O)C(C)(C)COP(=O)([O-])OP(=O)([O-])OC[C@H]1O[C@@H](N2C=NC3=C2N=CN=C3N)[C@H](O)[C@@H]1OP(=O)([O-])[O-]
- H(+) (MNXM1; mnx:PROTON), H, charge 1, SMILES [H+]
- NADPH (MNXM738702; chebi:57783), C21H26N7O17P3, charge -4, SMILES NC(=O)C1=CN([C@@H]2O[C@H](COP(=O)([O-])OP(=O)([O-])OC[C@H]3O[C@@H](N4C=NC5=C4N=CN=C5N)[C@H](OP(=O)([O-])[O-])[C@@H]3O)[C@@H](O)[C@H]2O)C=CC1

The same reaction in each source database:
- BiGG RE3175C (RE3175): Nicotinamide adenine dinucleotide phosphate + 3(S)-hydroxy-tetracosa-12,15,18,21-all-cis-tetraenoyl-CoA = H+ + Nicotinamide adenine dinucleotide phosphate - reduced + 3-oxo-tetracosa-12,15,18,21-all-cis-tetraenoyl-CoA
